KBTBD11 (Homo sapiens): relations recorded in Comparative Toxicogenomics Database
Gene-to-gene relations here were derived automatically, often by joining two papers through a shared chemical. They need not mean that one gene acts on the other.

KBTBD11 has its expression controlled by INS [PMID 28628672]; NOG [PMID 27188386].
KBTBD11 is affected by 17beta-estradiol [PMID 17404688, 31614463]; 2-methylcholine [PMID 21179406]; 3-isobutyl-1-methyl-7H-xanthine [PMID 28628672]; Aflatoxin B2 alpha [PMID 30157460]; Arsenic Trioxide [PMID 15894607]; N(alpha)-methyl-L-tryptophan [PMID 31054353]; Resveratrol [PMID 23557933]; aflatoxin B1 [PMID 30157460]; all-trans-retinoic acid [PMID 15894607, 23724009]; aristolochic acid A [PMID 33212167]; benzo[a]pyrene [PMID 20064835, 27901495]; bisphenol A [PMID 31601247]; bisphenol F [PMID 28628672]; cisplatin [PMID 27392435, 27594783]; cyclophosphamide [PMID 17403535]; dexamethasone [PMID 28628672]; dioxygen [PMID 26516004]; disodium selenite [PMID 18175754]; dorsomorphin [PMID 27188386]; fulvestrant [PMID 31601247]; hydrogen peroxide [PMID 20044591]; indometacin [PMID 28628672]; lithium chloride [PMID 23527032]; menadione [PMID 20044591]; niclosamide [PMID 36318118].
KBTBD11 is affected by panobinostat [PMID 26272509, 27188386]; perfluorooctanoic acid [PMID 36326898]; phenylmercury acetate [PMID 26272509, 27188386]; progesterone [PMID 17404688]; temozolomide [PMID 31758290]; trichostatin A [PMID 24935251, 26272509, 27188386]; valproic acid [PMID 23179753, 24935251, 25979313, 26272509, 27188386, 28001369].